Liver x receptor (LXR) activation leads to liver steatosis
Homo sapiens pathway, WikiPathways WP5753
Classified as: liver disease pathway; hepatocyte

Molecular Adverse Outcome Pathway for AOP 518, "Liver X Receptor (LXR) activation leads to liver steatosis". Key Event nodes and the relationships between them are from AOP-Wiki RDF 97191db (2026-08-01); the green pathway nodes are the molecular pathways mapped to each Key Event and approved in the molAOP Builder (snapshot 2026-08-13).

Steps of the pathway:
- KE167: Activation, LXR -- [Liver X receptor pathway]
- KE167: Activation, LXR leads to KE2199: Increased, Expression of LXR activated genes
- KE2199: Increased, Expression of LXR activated genes leads to KE89: Synthesis, De Novo Fatty Acid (FA)
- KE89: Synthesis, De Novo Fatty Acid (FA) -- [Fatty acid biosynthesis]
- KE89: Synthesis, De Novo Fatty Acid (FA) leads to KE291: Accumulation, Triglyceride
- KE291: Accumulation, Triglyceride -- [Triacylglyceride synthesis]
- KE291: Accumulation, Triglyceride -- [Fatty acid and lipoprotein transport in hepatocytes]
- KE291: Accumulation, Triglyceride leads to KE459: Increase, Liver steatosis
- KE459: Increase, Liver steatosis -- [Fatty acid beta-oxidation]
- KE459: Increase, Liver steatosis -- [Lipid metabolism pathway]
- KE459: Increase, Liver steatosis -- [Fatty acid transporters]
- KE459: Increase, Liver steatosis -- [Fatty acid and lipoprotein transport in hepatocytes]

Linked pathways: Fatty acid and lipoprotein transport in hepatocytes; Liver X receptor pathway; Fatty acid beta-oxidation; Lipid metabolism pathway; Fatty acid transporters; Fatty acid biosynthesis; Triacylglyceride synthesis
Notes on components:
- [Fatty acid and lipoprotein transport in hepatocytes]: molAOP Builder mapping: medium confidence, causative connection; assessment relationship=causative, basis=likely, specificity=includes, coverage=keysteps; approved 2026-07-29T16:50:50.246329
- [Liver X receptor pathway]: molAOP Builder mapping: high confidence, causative connection; assessment relationship=causative, basis=known, specificity=specific, coverage=keysteps; approved 2026-07-29T16:51:24.932367
- [Fatty acid and lipoprotein transport in hepatocytes]: molAOP Builder mapping: high confidence, causative connection; assessment relationship=causative, basis=likely, specificity=includes, coverage=keysteps; approved 2026-07-29T16:51:24.931274
- [Fatty acid beta-oxidation]: molAOP Builder mapping: medium confidence, undefined connection; assessment relationship=None, basis=None, specificity=None, coverage=None; approved 2026-04-12T16:58:52.473186
- [Lipid metabolism pathway]: molAOP Builder mapping: high confidence, other connection; assessment relationship=None, basis=None, specificity=None, coverage=None; approved 2026-04-12T16:58:26.778742
- [Fatty acid transporters]: molAOP Builder mapping: medium confidence, undefined connection; assessment relationship=None, basis=None, specificity=None, coverage=None; approved 2026-04-12T16:58:33.573911
- [Fatty acid biosynthesis]: molAOP Builder mapping: high confidence, other connection; assessment relationship=None, basis=None, specificity=None, coverage=None; approved 2026-05-10T11:13:49.668075
- [Triacylglyceride synthesis]: molAOP Builder mapping: high confidence, causative connection; assessment relationship=causative, basis=known, specificity=specific, coverage=keysteps; approved 2026-07-29T16:51:24.931348
References:
- Martens M et al. (2022) Providing Adverse Outcome Pathways from the AOP-Wiki in a Semantic Web Format to Increase Usability and Accessibility of the Content Appl In Vitro Toxicol. PMID 35388368
- Martens M et al. (2018) Introducing WikiPathways as a Data-Source to Support Adverse Outcome Pathways for Regulatory Risk Assessment of Chemicals and Nanomaterials Front Genet. PMID 30622555